Organism: Saccharomyces cerevisiae S288C
EC: 2.3.1.51
General function: Involved in 1-acylglycerol-3-phosphate O-acyltransferas
Specific function: Lysophosphatidic acid acyltransferase involved in membrane remodeling leading to increased organic solvent tolerance. Involved in resistance to azoles and copper

Pathways:
Glycerophospholipid metabolism (PW002493); Glycerolipid metabolism (ec00561); Glycerophospholipid metabolism (ec00564)

Metabolites:
Coenzyme A

References:
PMID 9169871, PMID 9717239, PMID 10628851, PMID 11055939, PMID 18252723

Protein: 1-acylglycerol-3-phosphate O-acyltransferase ICT1 (ICT1, YLR099C, UniProt Q12385); also called Increased copper tolerance protein 1, Lysophosphatidic acid acyltransferase ICT1, LPAAT